Organism: Homo sapiens
Source: HTRIdb
Content: experimentally verified transcription factor binding to human genes, grouped by technique and paper

Chromatin Immunoprecipitation, PMID 16054593 (1):
- MMP10 (matrix metallopeptidase 10)

Transcription factor: ZNF267 (zinc finger protein 267)
